Organism: Homo sapiens

Causal relations, from stimulus to outcome:
1. budesonide (chemical) up-regulates NR3C1 by chemical activation.
  Evidence (PMID 9753485; Homo sapiens; Crohn's Disease)
  Evidence (PMID 6958488; Homo sapiens; nasal polyposys)
  Evidence (PMID 11208622; Homo sapiens; ashma)
  Evidence (PMID 9657565; Homo sapiens; allergic rhinitis)
2. budesonide (chemical) up-regulates the activity of NR3C1 by chemical activation.
  Evidence (PMID 9793625; in vitro): Mometasone furoate (MF, CAS 83919-23-7, Sch 32088), budesonide (BUD, CAS 51372-29-3), fluticasone propionate (FP, CAS 80474-14-2), and triamcinolone acetonide (TA, CAS-76-25-5) are corticosteroids. All of the test compounds had a higher affinity for the recombinant glucocorticoid receptor than the reference glucocorticoid receptor ligand, dexamethasone (DEX, CAS 50-02-2). All compounds showed greater potency than dexamethasone in stimulating transcription of a synthetic target gene regulated by a glucocorticoid response element.
3. PRKACA (cAMP-dependent protein kinase catalytic subunit alpha) up-regulates the activity of CREB1 by phosphorylation at Ser119 (EILSRRPsYRKILND).
  Evidence (PMID 8336722; Rattus norvegicus, PC-12 cell): The degree of CREB phosphorylation, assessed with antiserum specific for CREB phosphorylated at Ser-133, correlated with the amount of PKA liberated. The time course of phosphorylation closely paralleled the nuclear entry of the catalytic subun
  Evidence (PMID 15568017; Mus musculus, embryonic cell line): Using a combination of in vitro explant assays, mutant analysis and gene delivery into mouse embryos cultured ex vivo, we demonstrate that adenylyl cyclase signalling via PKA and its target transcription factor CREB are required for WNT-directed myogenic gene expression.
  Evidence (PMID 21902831; Homo sapiens, skeletal muscle): Phosphorylation of CREB by PKA allows it to initiate the transcription of genes that contain a CRE element, two of which are PAX3 and MYF5.
  Evidence (PMID 15568017; Mus musculus, myotome): We demonstrate that adenylyl cyclase signalling via PKA and its target transcription factor CREB are required for Wnt-directed myogenic gene expression.
4. PRKACA up-regulates the activity of PPARG (indirect).
  Evidence (PMID 20638365; Mus musculus, 3T3-L1 cell): Here we showed that cAMP-induced activation of protein kinase A (PKA) and Akt is essential for the transcriptional activation of PPAR-gamma
5. PRKACA down-regulates the activity of AMPK (complex) by phosphorylation.
  Evidence (PMID 17023420; Rattus norvegicus): These agents also enhanced phosphorylation of alpha-Ser(485/491) by the cAMP-dependent protein kinase. AMPK alpha-Ser(485/491) phosphorylation was necessary but not sufficient for inhibition of AMPK activity in response to forskolin/isobutylmethylxanthine.
6. PRKACA up-regulates the activity of STK11 by phosphorylation at Ser428 (SSKIRRLsACKQQ).
  Evidence (PMID 11297520; Rattus norvegicus): Phosphorylation of the protein kinase mutated in Peutz-Jeghers cancer syndrome, LKB1/STK11, at Ser431 by p90(RSK) and cAMP-dependent protein kinase, but not its farnesylation at Cys(433), is essential for LKB1 to suppress cell growth.
7. NR3C1 (Glucocorticoid receptor) up-regulates the quantity of PPARG by transcriptional regulation (indirect).
  Evidence (PMID 8754811; Mus musculus, 3T3-L1 cell): Induction of peroxisome proliferator-activated receptor gamma during the conversion of 3T3 fibroblasts into adipocytes is mediated by C/EBPbeta, C/EBPdelta, and glucocorticoids. The dose of DEX required to promote maximal expression of PPARg mRNA is approximately 10 nM, which is within the range of the Kd for the association of DEX with the glucocorticoid receptor in 3T3-L1 cells.
8. NR3C1 increases the expression of PPARG by transcriptional regulation (indirect).
  Evidence (PMID 11279134; Mus musculus, 3T3-L1 cell): The differentiation of 3T3-L1 preadipocytes is regulated in part by a cascade of transcriptional events involving activation of the CCAAT/enhancer-binding proteins (C/EBPs) and peroxisome proliferator-activated receptor gamma (PPARgamma) by dexamethasone (DEX), 3-isobutyl-1-methylxanthine (MIX), and insulin
  Evidence (PMID 27777311; Mus musculus, preadipocyte cell line): We observed GR binding on or near Cebpβ, Cebpδ, Klf5, Klf9, Cebpα, and Pparγ gene loci at 4 h but not at 0 h of adipogenesis. Thus, at least one of the mechanisms by which GR promotes adipogenesis in culture is by directly activating the expression of multiple adipogenic TFs.
  Evidence (PMID 10649448; Mus musculus, 3T3-L1 cell): The dose of DEX required to promote maximal expression of PPARg mRNA is approximately 10 nM, which is within the range of the Kd for the association of DEX with the glucocorticoid receptor in 3T3-L1 cells
9. NR3C1 up-regulates the activity of CEBPB by binding.
  Evidence (PMID 9428795; Rattus norvegicus): We have shown that one of the functions of the GR to activate transcription of the AGP gene is to recruit C/EBPbeta and to maintain it bound at its target DNA sequences (SRU)
  Evidence (PMID 11279134; Mus musculus, 3T3-L1 cell): The differentiation of 3T3-L1 preadipocytes is regulated in part by a cascade of transcriptional events involving activation of the CCAAT/enhancer-binding proteins (C/EBPs) and peroxisome proliferator-activated receptor gamma (PPARgamma) by dexamethasone (DEX), 3-isobutyl-1-methylxanthine (MIX), and insulin
10. NR3C1 increases the expression of CEBPB by transcriptional regulation (indirect).
  Evidence (PMID 27777311; Mus musculus, preadipocyte cell line): We show that in addition, DEX-bound GR directly promotes the expression of adipogenic TFs, including C/EBPβ, Klf5, Klf9, and C/EBPα.
11. NR3C1 increases the expression of TSC22D3 by transcriptional regulation (indirect).
  Evidence (PMID 9430225; Mus musculus, thymocyte): In thymocytes and peripheral T cells, GILZ gene expression is induced by DEX
12. CREB1 (Cyclic AMP-responsive element-binding protein 1) increases the expression of CEBPB by transcriptional regulation (indirect).
  Evidence (PMID 14593102; Mus musculus, MEF cell): Expression of constitutively active CREB strongly activated C/EBPbeta promoter-reporter genes, induced expression of endogenous C/EBPbeta, and caused adipogenesis in the absence of the hormonal inducers normally required
13. PPARG (Peroxisome proliferator-activated receptor gamma) up-regulates Adipogenesis (phenotype) (indirect).
  Evidence (PMID 16150867; Mus musculus): Adipocyte differentiation is regulated largely through the actions of the peroxisome proliferator-activated receptor (PPAR) gamma nuclear receptor
14. STK11 (Serine/threonine-protein kinase STK11) up-regulates the activity of STK11 by phosphorylation at Thr336 (KDRWRSMtVVPYLED), Thr402 (TEAAQLStKSRAEGR), Thr363 (IEDDIIYtQDFTVPG), Thr185 (KPGNLLLtTGGTLKI).
  Evidence (PMID 12805220; Homo sapiens, HEK-293 cell, HeLa cell): It was shown that thr336 and thr366 are the major autophosphorylation sites of mouse lkb1 (sapkota et al., 2002). We confirmed these data on the human orthologues thr336 and thr363. Moreover, the enhanced stoichiometry of lkb1 autophosphorylation by strad enabled us to identify two novel sites: thr185 and thr402. We show that increased lkb1 autophosphorylation of all sites correlates with the activation of its catalytic activity.
15. STK11 down-regulates the activity of STK11 by phosphorylation at Thr189 (LLLTTGGtLKISDLG).
  Evidence (PMID 11430832; Homo sapiens, intestinal epithelium): These data suggest that the phosphorylation of thr-189 negatively regulates lkb1 activity.
16. STK11 up-regulates AMPK (complex) by phosphorylation.
  Evidence (PMID 14614828; in vitro): We demonstrated that lkb1 phosphorylates ampk on the activation loop threonine (thr172) within the catalytic subunit and activates ampk in vitro. Here, we have investigated whether lkb1 corresponds to the major ampkk activity present in cell extracts. Ampkk purified from rat liver corresponds to lkb1, and blocking lkb1 activity in cells abolishes ampk activation in response to different stimuli
  Evidence (PMID 14976552; Homo sapiens): We demonstrated that lkb1 phosphorylates ampk on the activation loop threonine (thr172) within the catalytic subunit and activates ampk in vitro. Here, we have investigated whether lkb1 corresponds to the major ampkk activity present in cell extracts. Ampkk purified from rat liver corresponds to lkb1, and blocking lkb1 activity in cells abolishes ampk activation in response to different stimuli
17. STK11 up-regulates the activity of AMPK (complex) by phosphorylation.
  Evidence (PMID 14976552; in vitro): We recently demonstrated that the LKB1 tumour suppressor kinase, in complex with the pseudokinase STRAD and the scaffolding protein MO25, phosphorylates and activates AMP_activated protein kinase (AMPK).
18. AMPK (complex: PRKAB2, PRKAG1, PRKAA2, PRKAA1, PRKAG3, PRKAG2, PRKAB1) up-regulates the activity of AMPK (complex) by phosphorylation.
  Evidence (PMID 17728241; Homo sapiens, HEK-293 cell): Mutation of serine 108 to alanine, an autophosphorylation site within the glycogen binding domain of the beta1 subunit, almost completely abolishes activation of ampk by a-769662 in cells and in vitro, while only partially reducing activation by ampk
19. AMPK (complex) acts, with unknown effect, on AMPK (complex) by phosphorylation.
  Evidence (PMID 11171104; Homo sapiens, HEK-293 cell): In contrast, the phosphorylation site mutations, ss24, 25aa and s182a, while having no effects on enzyme activity, are associated with nuclear redistribution of the subunit.
20. AMPK (complex) down-regulates CRTC2 by phosphorylation at Ser170 (PSALNRTsSDSALHT), Ser171 (SALNRTSsDSALHTS).
  Evidence (PMID 21892142; Homo sapiens): Collectively, these findings suggest ampk suppresses glucose production through two transcriptional effects:reduced expression of creb targets via crtc inactivation and reduced expression of foxo target genes via class iia hdac inactivation
  Evidence (PMID 20577053; Mus musculus, hepatocyte): Phosphorylation on the ser171 residue of crtc2 by ampk and ampk-related kinases, including the salt-inducible kinases (siks), is critical for determining the activity, cellular localization, and degradation of crtc2
21. CEBPB (CCAAT/enhancer-binding protein beta) up-regulates the quantity of PPARG by transcriptional regulation.
  Evidence (PMID 16431920; Mus musculus): These data suggest that c/CEBP beta activates a single unified pathway of adipogenesis involving its stimulation of PPARgamma expression, which then activates C/EBP alpha expression by dislodging HDAC1 from the promoter for degradation in the proteasome
  Evidence (PMID 7557387; Mus musculus): Induction of C/EBP beta DNA-binding activity in NIH-3T3 beta 2 cells exposed to dexamethasone in the presence of insulin and fetal bovine serum activates the expression of an adipocyte-specific nuclear hormone receptor, PPAR gamma, that stimulates the conversion of these fibroblasts into committed preadipocytes
22. CEBPB up-regulates Adipogenesis (phenotype) (indirect).
  Evidence (PMID 11884404): Overexpression and ribozyme-mediated targeting of transcriptional coactivators CREB-binding protein and p300 revealed their indispensable roles in adipocyte differentiation through the regulation of peroxisome proliferator-activated receptor gamma.
  Evidence (PMID 25451943; Mus musculus, 3T3-L1 cell): Adipogenesis is controlled by a transcriptional cascade composed of a large number of transcriptional factors, among which CCAAT/enhancer-binding protein (C/EBP) β plays an essential role.
23. CRTC2 (CREB-regulated transcription coactivator 2) up-regulates the activity of NR3C1 by binding.
  Evidence (PMID 26652733; Homo sapiens): We show here that CRTC2 also functions as a coactivator for the glucocorticoid receptor (GR).
24. CRTC2 up-regulates the activity of CREB1 by binding.
  Evidence (PMID 26652733; Homo sapiens): The cAMP-response element-binding protein (CREB)-regulated transcription coactivator 2 (CRTC2) is a coactivator known to be specific to CREB and plays a central role in the glucagon-mediated activation of gluconeogenesis in the early phase of fasting
25. CRTC2 up-regulates the quantity of TSC22D3 by transcriptional regulation.
  Evidence (PMID 26652733; Homo sapiens): CRTC2 knockdown attenuates glucocorticoid-responsive GILZ mRNA expression in HeLa cells
26. TSC22D3 (TSC22 domain family protein 3) represses the expression of PPARG by transcriptional regulation (indirect).
  Evidence (PMID 12671681; Mus musculus, 3T3-L1 cell): In this study, we showed that GILZ, which is transcriptionally induced by GCs, inhibits the transcription of the PPAR-γ2 gene and blocks adipocyte differentiation

Genes: CEBPB, CREB1, CRTC2, NR3C1, PPARG, PRKAA1, PRKAA2, PRKAB1, PRKAB2, PRKACA, PRKAG1, PRKAG2, PRKAG3, STK11, TSC22D3

Pathway: FAP: GCR-cAMP crosstalk
SIGNOR pathway: SIGNOR-FGCC